# RASD1 (ras related dexamethasone induced 1)

Organism: Homo sapiens
Source: CollecTRI2
Regulator class: candidate transcription cofactor
Content: signed links from curated resources and from text mining of abstracts (ExTRI2); counts in brackets are statements of an increase or a decrease

Activated targets (15):
- BDNF (brain derived neurotrophic factor): ExTRI2; PMID 29593295
- DUOX2 (dual oxidase 2): ExTRI2; PMID 8879195
- FOS (Fos proto-oncogene, AP-1 transcription factor subunit): ExTRI2; PMID 26739966
- GNAI1 (G protein subunit alpha i1): ExTRI2; PMID 15339652
- GRIN2A (glutamate ionotropic receptor NMDA type subunit 2A): ExTRI2; PMID 29593295
- IGF1 (insulin like growth factor 1): ExTRI2; PMID 28835591
- MAPK1 (mitogen-activated protein kinase 1): ExTRI2 (4 up, 0 down); PMID 17167088, 29593295, 11751935, 15339652
- NCOA4 (nuclear receptor coactivator 4): ExTRI2; PMID 37735980
- NR4A1 (nuclear receptor subfamily 4 group A member 1): ExTRI2; PMID 26739966
- NTRK2 (neurotrophic receptor tyrosine kinase 2): ExTRI2; PMID 29593295
- PLCE1 (phospholipase C epsilon 1): ExTRI2; PMID 25041015, 20620593
- PLCL1 (phospholipase C like 1 (inactive)): ExTRI2; PMID 20620593
- SLC11A2 (solute carrier family 11 member 2): ExTRI2; PMID 23426685
- TRPC4 (transient receptor potential cation channel subfamily C member 4): ExTRI2 (3 up, 0 down); PMID 26083271, 25502319
- VEGFA (vascular endothelial growth factor A): ExTRI2; PMID 29593295

Repressed targets (14):
- FOSL1 (FOS like 1, AP-1 transcription factor subunit): ExTRI2; PMID 28835591
- UCP2 (uncoupling protein 2): ExTRI2 (0 up, 2 down); PMID 37735980
- ESR1 (estrogen receptor 1): ExTRI2 (0 up, 2 down); PMID 34014836, 20978187
- PIM3 (Pim-3 proto-oncogene, serine/threonine kinase): ExTRI2 (1 up, 1 down); PMID 28835591
- GSK3B (glycogen synthase kinase 3 beta): ExTRI2 (0 up, 2 down); PMID 18922798
- ADCY1 (adenylate cyclase 1): ExTRI2 (2 up, 1 down); PMID 15913563
- PRKCD (protein kinase C delta): ExTRI2 (0 up, 2 down); PMID 16489124
- GPX4 (glutathione peroxidase 4): ExTRI2; PMID 37735980
- ADCY2 (adenylate cyclase 2): ExTRI2 (1 up, 4 down); PMID 16489124
- CREB1 (cAMP responsive element binding protein 1): ExTRI2 (1 up, 1 down); PMID 29593295, 15020218
- POMC (proopiomelanocortin): ExTRI2 (1 up, 1 down); PMID 8265992, 19733236
- CACNA1B (calcium voltage-gated channel subunit alpha1 B): ExTRI2; PMID 18815223
- NPPA (natriuretic peptide A): ExTRI2 (0 up, 2 down); PMID 22408026
- NLRP3 (NLR family pyrin domain containing 3): ExTRI2; PMID 37137669

Targets with no sign in the literature, given a positive sign by the database's default rules (4):
- GH1 (growth hormone 1): ExTRI2; PMID 27997888
- ITGB1 (integrin subunit beta 1): ExTRI2; PMID 34363324
- PRL (prolactin): ExTRI2; PMID 34014836
- RHEB (Ras homolog, mTORC1 binding): ExTRI2; PMID 8206940
